ALOX15B, arachidonate 15-lipoxygenase, type B (Homo sapiens)

Lipid-related gene in the LIPID MAPS Proteome Database (LMP001233). Gene ID 247. UniProt O15296.

Synonyms: 15-LOX-2
Alternate names: arachidonate 15-lipoxygenase B; 15-LOX-B; 15S-lipoxygenase; arachidonate 15-lipoxygenase 2; linoleate 13-lipoxygenase 15-LOb; arachidonate omega(6) lipoxygenase; arachidonate 15-lipoxygenase type II; arachidonate 15-lipoxygenase, second type
Map Location: 17p13.1
EC Number: 1.13.11.33
Summary: This gene encodes a member of the lipoxygenase family of structurally related nonheme iron dioxygenases involved in the production of fatty acid hydroperoxides. The encoded protein converts arachidonic acid exclusively to 15S-hydroperoxyeicosatetraenoic acid, while metabolizing linoleic acid less effectively. This gene is located in a cluster of related genes and a pseudogene that spans approximately 100 kilobases on the short arm of chromosome 17. Alternatively spliced transcript variants encoding different isoforms have been described. [provided by RefSeq, Jul 2008]
Biophysicochemical Properties: Kinetic parameters: KM=1100 uM for arachidonate (isoform D at pH 7.4 and 20 degrees Celsius) ; KM=10 uM for linoleate (isoform A at pH 7.4 and 20 degrees Celsius) ; KM=25 uM for arachidonate (isoform A at pH 7.4 and 20 degrees Celsius) ; Vmax=4 umol/min/mg enzyme with arachidonate as substrate (isoform A at pH 7.4 and 20 degrees Celsius) ; Vmax=2 umol/min/mg enzyme with arachidonate as substrate (isoform D at pH 7.4 and 20 degrees Celsius) ; Vmax=4 umol/min/mg enzyme with linoleate as substrate (isoform A at pH 7.4 and 20 degrees Celsius) ;
Catalytic Activity: Arachidonate + O(2) = (5Z,8Z,11Z,13E)-(15S)- 15-hydroperoxyicosa-5,8,11,13-tetraenoate.
Catalytic Activity: Linoleate + O(2) = (9Z,11E)-13- hydroxyoctadeca-9,11-dienoate.
Cofactor: Name=Fe cation; Xref=ChEBI
Function: Non-heme iron-containing dioxygenase that catalyzes the stereo-specific peroxidation of free and esterified polyunsaturated fatty acids generating a spectrum of bioactive lipid mediators. Converts arachidonic acid to 15S- hydroperoxyeicosatetraenoic acid/(15S)-HPETE. Also acts on linoleic acid to produce 13-hydroxyoctadecadienoic acid/13-HPODE. Has no detectable 8S-lipoxygenase activity but reacts with (8S)- HPETE to produce (8S,15S)-diHPETE. May regulate progression through the cell cycle and cell proliferation. May also regulate cytokine secretion by macrophages and therefore play a role in the immune response. May also regulate macrophage differentiation into proatherogenic foam cells. {ECO
Induction: Up-regulated by UV-irradiation.
Pathway: Lipid metabolism; hydroperoxy eicosatetraenoic acid biosynthesis.
Similarity: Belongs to the lipoxygenase family.
Similarity: Contains 1 PLAT domain. {ECO
Similarity: Contains 1 lipoxygenase domain. {ECO
Subcellular Location: Cytoplasm, cytosol. Cell membrane. Cytoplasm, cytoskeleton. Membrane; Peripheral membrane protein. Note=Predominantly cytosolic; becomes enriched at membranes upon calcium binding.
Subcellular Location: Isoform A
Tissue Specificity: Expressed in hair, prostate, lung, ovary, lymph node, spinal cord and cornea. {ECO
KEGG pathways: Serotonergic synapse
Reactome pathways: Synthesis of 15-eicosatetraenoic acid derivatives
GO function: arachidonate 15-lipoxygenase activity (IDA); arachidonate 8(S)-lipoxygenase activity (IEA); calcium ion binding (IDA); iron ion binding (IDA); linoleate 13S-lipoxygenase activity (IDA); lipid binding (IEA)
GO process: apoptotic process (TAS); arachidonic acid metabolic process (IDA); hepoxilin biosynthetic process (ISS); linoleic acid metabolic process (IEA); lipid metabolic process (TAS); lipoxygenase pathway (TAS); negative regulation of cell cycle (IDA); negative regulation of cell migration (TAS); negative regulation of cell proliferation (IDA); negative regulation of growth (IDA); positive regulation of chemokine secretion (IMP); positive regulation of keratinocyte differentiation (IEA); positive regulation of macrophage derived foam cell differentiation (IMP); positive regulation of peroxisome proliferator activated receptor signaling pathway (IEA); prostate gland development (NAS); regulation of epithelial cell differentiation (NAS); small molecule metabolic process (TAS)
GO component: cytoplasm (IDA); cytoskeleton (IDA); cytosol (IDA); extracellular vesicular exosome (IDA); extrinsic component of membrane (IDA); intracellular (IDA); membrane (IDA); nucleus (IDA); plasma membrane (IDA)
Domains: Lipase/lipooxygenase, PLAT/LH2; Lipoxygenase; Lipoxygenase, C-terminal; Lipoxygenase, conserved site; Lipoxygenase, iron binding site; Lipoxygenase, mammalian; PLAT/LH2 domain